Organism: Mus musculus

Receptors in cell-cell communication lists:
1. [this ligand]: listed by CellChatDB v2, ConnectomeDB2025; PCDH signalling; cell-cell contact; PMID 35253643, 32694982, 25171406

Ligand: Pcdhga8